# lysyl endopeptidase
EC 3.4.21.50
Class: Hydrolases > Acting on peptide bonds (peptidases) > Serine endopeptidases
Also called: Achromobacter proteinase I (also see Comment); Achromobacter lyticus alkaline proteinase I; protease I; achromopeptidase; lysyl bond specific proteinase

## Reaction
* Preferential cleavage: Lys!, including -Lys!Pro-

## Comment
* From Achromobacter lyticus [6]. Enzymes with similar specificity are produced by Lysobacter enzymogenes (Endoproteinase Lys-C; [3]) and Pseudomonas aeruginosa (Ps-1; [4]). In peptidase family S1 (trypsin family)

## Orthologs
* lysyl endopeptidase (K01337)

## History
* EC 3.4.21.50 created 1983

## References
* Masaki T et al. Studies on a new proteolytic enzyme from A chromobacter lyticus M497-1. I. Purification and some enzymatic properties. Biochim Biophys Acta 660:44-50 (1981) PMID:6791693
* Masaki T et al. Studies on a new proteolytic enzyme from Achromobacter lyticus M497-1. II. specificity and inhibition studies of Achromobacter protease I. Biochim Biophys Acta 660:51-5 (1981) PMID:6168293
* Jekel PA et al. Use of endoproteinase Lys-C from Lysobacter enzymogenes in protein sequence analysis. Anal Biochem 134:347-54 (1983) PMID:6359954
* Elliott BW Jr and Cohen C. Isolation and characterization of a lysine-specific protease from Pseudomonas aeruginosa. J Biol Chem 261:11259-65 (1986) PMID:3090046
* Ohara T et al. Cloning, nucleotide sequence, and expression of Achromobacter protease I gene. J Biol Chem 264:20625-31 (1989) PMID:2684982
* Tsunasawa S et al. The primary structure and structural characteristics of Achromobacter lyticus protease I, a lysine-specific serine protease. J Biol Chem 264:3832-9 (1989) PMID:2492988
